Class: transporter

Members:
1. Feline leukemia virus subgroup C cellular receptor family, member 1: FLVCR1 (FLVCR choline and heme transporter 1)
2. Feline leukemia virus subgroup C cellular receptor family, member 2: FLVCR2 (FLVCR choline and putative heme transporter 2)
3. Major facilitator superfamily domain containing 7: SLC49A3 (solute carrier family 49 member 3)
4. Disrupted in renal carcinoma 2: SLC49A4 (solute carrier family 49 member 4)

Target family: SLC49 family of FLVCR-related heme transporters